MNXR116838: femA (gene name)

Reaction: beta-D-GlcNAc-(1->4)-Mur2Ac(oyl-L-Ala-D-isoglutaminyl-L-Lys-(N(6)-Gly)-D-Ala-D-Ala)-di-trans,octa-cis-undecaprenyl diphosphate (MNXM1370450) + 2 a glycyl-[tRNAGly] (MNXM162943) = MurNAc-L-Ala-D-isoglutaminyl-L-Lys-(N(6)-tri-Gly)-D-Ala-D-Ala-diphospho-di-trans,octa-cis-undecaprenyl-GlcNAc (MNXM1370452) + 2 a tRNAGly (MNXM90340)
Not balanced or not checked.
Compounds:
- beta-D-GlcNAc-(1->4)-Mur2Ac(oyl-L-Ala-D-isoglutaminyl-L-Lys-(N(6)-Gly)-D-Ala-D-Ala)-di-trans,octa-cis-undecaprenyl diphosphate (MNXM1370450; chebi:62234), C96H158N10O26P2, charge -2, SMILES CC(=O)N[C@H]1[C@H](O[C@H]2[C@H](O[C@H](C)C(=O)N[C@@H](C)C(=O)N[C@H](CCC(=O)N[C@@H](CCCCNC(=O)C[NH3+])C(=O)N[C@H](C)C(=O)N[C@H](C)C(=O)[O-])C(N)=O)[C@@H](NC(C)=O)[C@@H](OP(=O)([O-])OP(=O)([O-])OC/C=C(/C)CC/C=C(/C)CC/C=C(/C)CC/C=C(/C)CC/C=C(/C)CC/C=C(/C)CC/C=C(/C)CC/C=C(/C)CC/C=C(\C)CC/C=C(\C)CCC=C(C)C)O[C@@H]2CO)O[C@H](CO)[C@@H](O)[C@@H]1O
- a glycyl-[tRNAGly] (MNXM162943; metacycM:Charged-GLY-tRNAs), C30H38N12O22P3*, charge -2, SMILES [*]OP(=O)([O-])OC[C@H]1O[C@@H](N2C=CC(N)=NC2=O)[C@H](O)[C@@H]1OP(=O)([O-])OC[C@H]1O[C@@H](N2C=CC(N)=NC2=O)[C@H](O)[C@@H]1OP(=O)([O-])OC[C@H]1O[C@@H](N2C=NC3=C(N)N=CN=C32)[C@H](OC(=O)C[NH3+])[C@@H]1O
- MurNAc-L-Ala-D-isoglutaminyl-L-Lys-(N(6)-tri-Gly)-D-Ala-D-Ala-diphospho-di-trans,octa-cis-undecaprenyl-GlcNAc (MNXM1370452; chebi:62235), C100H164N12O28P2, charge -2, SMILES CC(=O)N[C@H]1[C@H](O[C@H]2[C@H](O[C@H](C)C(=O)N[C@@H](C)C(=O)N[C@H](CCC(=O)N[C@@H](CCCCNC(=O)CNC(=O)CNC(=O)C[NH3+])C(=O)N[C@H](C)C(=O)N[C@H](C)C(=O)[O-])C(N)=O)[C@@H](NC(C)=O)[C@@H](OP(=O)([O-])OP(=O)([O-])OC/C=C(/C)CC/C=C(/C)CC/C=C(/C)CC/C=C(/C)CC/C=C(/C)CC/C=C(/C)CC/C=C(/C)CC/C=C(/C)CC/C=C(\C)CC/C=C(\C)CCC=C(C)C)O[C@@H]2CO)O[C@H](CO)[C@@H](O)[C@@H]1O
- a tRNAGly (MNXM90340; metacycM:GLY-tRNAs), C28H34N11O21P3*, charge -3, SMILES [*]OP(=O)([O-])OC[C@H]1O[C@@H](N2C=CC(N)=NC2=O)[C@H](O)[C@@H]1OP(=O)([O-])OC[C@H]1O[C@@H](N2C=CC(N)=NC2=O)[C@H](O)[C@@H]1OP(=O)([O-])OC[C@H]1O[C@@H](N2C=NC3=C(N)N=CN=C32)[C@H](O)[C@@H]1O
EC numbers: 2.3.2.17 (N-acetylmuramoyl-L-alanyl-D-glutamyl-L-lysyl-(N(6)-glycyl)-D-alanyl-D-alanine-diphosphoundecaprenyl-N-acetylglucosamine:glycine glycyltransferase)

The same reaction in each source database:
- MetaCyc RXN-11296: Und-PP-[beta-D-GlcNAc-(1->4)]-MurNAc-L-Ala-gamma-D-iGln-(N6-Gly)-L-Lys-D-Ala-D-Ala + 2 a glycyl-[tRNAGly] => Und-PP-[beta-D-GlcNAc-(1->4)]-MurNAc-L-Ala-gamma-D-iGln-[N6-(Gly3)]-L-Lys-D-Ala-D-Ala + 2 a tRNAGly + 2 H+
- ModelSEED rxn21615 (femA (gene name); N-acetylmuramoyl-L-alanyl-D-glutamyl-L-lysyl-(N6-glycyl)-D-alanyl-D-alanine-diphosphoundecaprenyl-N-acetylglucosamine:glycine glycyltransferase; N-acetylmuramoyl-L-alanyl-D-glutamyl-L-lysyl-(N6-glycyl)-D-alanyl-D-alanine-ditrans,octacis-diphosphoundecaprenyl-N-acetylglucosamine:glycine glycyltransferase; RXN-11296.c): GlcNAc-(1->4)-MurNAc(oyl-L-Ala-gamma-D-iGln-L-Lys-(Gly)-D-Ala-D-Ala)-diphosphoundecaprenol + 2 Charged-GLY-tRNAs = 2 H+ + GlcNAc-(1->4)-MurNAc(oyl-L-Ala-gamma-D-iGln-L-Lys-(Gly)3-D-Ala-D-Ala)-diphosphoundecaprenol + 2 GLY-tRNAs
